Text mining of the figure suggests these Homo sapiens genes: CAT, LCT, CS, CIT, HLA-DRB1

Caption: Expression of genes relating in organic acid pathways of A. niger ΔcitT grown in glucose (upper square) and citrate (lower square) medium. Data of A. niger strain N402 was used as reference. The solid arrows indicate the main routes of the pathway and the dotted arrows was alternative routes.
Paper: Global Transcriptional Response of Aspergillus niger to Blocked Active Citrate Export through Deletion of the Exporter Gene. Thanaporn Laothanachareon, et al. J Fungi (Basel). 2021 Jun;7(6):409. PMC8224569, F6
Pathway figure: Global Transcriptional Response of Aspergillus niger to Blocked Active Citrate Export through Deletion of the Exporter Gene
